Automatic matches of the figure's words to Homo sapiens gene names (unchecked): GPD1, LPA, PC, FAS, POT1

Caption: Overview of metabolic pathways for the production of native fatty acids from glucose. Solid lines represent one-step reactions and dashed lines represent multistep reactions. Purple lines represent the desaturase/elongase pathway and gray lines represent the PKS pathway. Abbreviations: ER, endoplasmic reticulum; LB, lipid body; MIT, mitochondria; PER, peroxisome; FBP, fructose 1,6-bisphosphate; GA3P, glyceraldehyde-3-phosphate; DHAP, dihydroxyacetone phosphate; G3P, glycerol-3-phosphate; LPA, lysophosphatidic acid; PA, phosphatidic acid; DAG, diacylglycerol; TAG, triacylglycerol; PC, phosphatidylcholine; FFA, free fatty acid; LA, linoleic acid; CLNA, conjugated linolenic acid; Gpd1, NAD+-dependent G3P dehydrogenase; Gut2, FAD+-dependent G3P dehydrogenase; Gpat, G3P acyltransferase; Lpaat, lysophosphatidic acid acyltransferase; Pap, PA phosphohydrolase; Pdat, phospholipid-dependent phospholipid DAG acyltransferase; Dgat, acyl-CoA dependent DAG acyltransferase; Tgl3&4, TAG lipases 3 and 4; Acl, ATP-citrate lyase; Acc, acetyl-CoA carboxylase; FAS, fatty acid synthase; Faa1, fatty acyl-CoA synthase; Pai, Propionibacterium acnes isomerase; Pox1-6, fatty-acyl-CoA oxidases 1–6; Mfe1, peroxisomal multifunctional enzyme type 1; Pot1, 3-ketoacyl-CoA thiolase; Elo, elongase; D, desaturase; Fadx, fatty acid conjugase; TCA, Tricarboxylic acid; PKS, polyketide synthase.
Paper: Engineering Yarrowia lipolytica to produce nutritional fatty acids: Current status and future perspectives. Lizhen Cao, et al. Synth Syst Biotechnol. 2022 Dec;7(4):1024-1033. PMC9249680, F2
Pathway figure: Engineering Yarrowia lipolytica to produce nutritional fatty acids: Current status and future perspectives
